Pathway: selenocysteinyl-tRNA(Sec) biosynthesis
Organism: Gluconacetobacter diazotrophicus (strain ATCC 49037 / DSM 5601 / CCUG 37298 / CIP 103539 / LMG 7603 / PAl5)

Class: Aminoacyl-tRNA biosynthesis

Sub-pathway: L-seryl-tRNA(Sec) from L-serine and tRNA(Sec)
Step 1 of 1: Serine--tRNA ligase, gene serS (GDI2219), UniProt A9HLG2, EC 6.1.1.11
  tRNA(Ser) + L-serine + ATP = L-seryl-tRNA(Ser) + AMP + diphosphate + H(+) [RHEA:12292]
  tRNA(Sec) + L-serine + ATP = L-seryl-tRNA(Sec) + AMP + diphosphate + H(+) [RHEA:42580]
  Location: Cytoplasm
  Evidence for the pathway: by sequence model
